EC 3.2.1.20: alpha-glucosidase (BRENDA) (part 25 of 27)
Reaction: Hydrolysis of terminal, non-reducing (1->4)-linked alpha-D-glucose residues with release of D-glucose

Organic solvents:
- Ethanol (10% ethanol, 90% residual activity); Thermoascus aurantiacus [De Oliveira 2016]
- Ethanol (20 min in both 50% n-propanol and 25% ethanol increases maltase activity by over 50%); Saccharolobus solfataricus [Rolfsmeier 1995]
- n-propanol (20 min in both 50% n-propanol and 25% ethanol increases maltase activity by over 50%); Saccharolobus solfataricus [Rolfsmeier 1995]

Crystal structure:
- 10 mg/ml purified protein with 5 mM inhibitor D-(+)-glucono-1,5-lactone, hanging drop vapour diffusion method, 1 ml reservoir solution containing 20% v/v 2-propanol, 20% w/v PEG 4000, 0.1 M sodium citrate, pH 5.6, plus 0.01 ml of a solution consisting of 0.004 ml reservoir solution, 0.005 ml protein solution, containing 1% protein w/v in 10 mM phosphate, pH 7.0, and 0.001 ml inhibitor 50 mM, 2-3 weeks, X-ray diffraction structure determination at 2.5 A resolution; Geobacillus sp. [Shirai 2003]
- apoenzyme and enzyme complexed with acarbose, X-ray diffraction structure determination and anaylsis at 2.0 A and 1.9 A resolution, respectively; Homo sapiens [Sim 2008]
- crystal structure of the enzyme is determined to a 2.0 A resolution, by X-ray crystallography; Geobacillus sp. HTA-462 [Shirai 2008]
- purified recombinant wild-type and selenomethionine-labeled enzyme, hanging drop vapour diffusion method, 2-5 mg/ml protein in 20 mM Tris-HCl, pH 7.5, and 20 mM NaCl, 0.002 ml protein solution is mixed with 0.003 ml reservoir solution and equilibrated against 1 ml reservoir solution, different compositions of the reservoir solution result in different crystal forms, overview, X-ray diffraction structure determination and analysis of the different crystal forms at 2.5-4.2 A resolution; Saccharolobus solfataricus [Ernst 2005]
- purified recombinant wild-type and selenomethionine-labeled enzyme, hanging drop vapour diffusion method, hexameric crystal form, X-ray diffraction structure determination and analysis of the different crystal forms at 2.5 A resolution, structure modelling of domains, full-length enzyme, and active site; Saccharolobus solfataricus [Ernst 2006]

Cloning:
- by screening of the cDNA library and the genomic DNA library, DNA and amino acid sequence determination and analysis; Cyberlindnera fabianii [Kato 2011]
- cloning of the maltase gene from strain 727-14C, cloning from a cDNA library and amino acid sequence determination, expression of wild-type enzyme in Escherichia coli strain KP3998, expression of chimeric maltase/isomaltase mutant enzymes in Escherichia coli strain KP3998; Saccharomyces cerevisiae [Yamamoto 2004]
- construction of a genomic library, gene mapping, DNA and amino acid sequence determination and analysis, expression in Escherichia coli HB101 and DH5alpha; Bacillus thermoamyloliquefaciens [Kashiwabara 2000]
- DNA and amino acid sequence determination and analysis, expression in Escherichia coli; Thermus caldophilus [Nashiru 2001]
- DNA and amino acid sequence determination and analysis, expression in Escherichia coli, phylogenetic analysis; Aspergillus nidulans [Kato 2002]
- DNA and amino acid sequence determination and anaylsis; Apis cerana japonica [Wongchawalit 2006]
- DNA and amino acid sequence determination and anaylsis, semi-quantitative expression analysis, sequence comparison; Apis florea [Chanchao 2007]
- DNA sequence determination and analysis, genomic organization of the gene cluster, functional overexpression in Escherichia coli JM83; Thermotoga maritima [Raasch 2000]
- enzyme expression in Lactococcus lactis strain NZ9000, method optimization, overview; Saccharolobus solfataricus [Giuliano 2004]
- expressed as a fusion protein in Escherichia coli; Sulfurisphaera tokodaii [Park 2013]
- expressed in Bacillus subtilis ISW1214 cells; Geobacillus sp. HTA-462 [Shirai 2008]
- expressed in Escherichia coli DH5alpha; Thermus thermophilus HB8, Thermus thermophilus HB27 [Alarico 2008]
- expressed in Escherichia coli MC1061 cells; Bifidobacterium longum subsp. Longum [Kim 2017]
- expressed in Escherichia coli Rosetta cells; Haloquadratum walsbyi [Cuebas-Irizarry 2017]
- expressed in Mus musculus; Homo sapiens [Schneider 2016]
- expressed in Sulfolobus acidocaldarius. Attempts to obtain a soluble enzyme from Escherichia coli strains are unsuccessful; Sulfolobus acidocaldarius [Choi 2013]
- expression in Chinese hamster ovary K1 cells; Homo sapiens [Fuller 1995, Hermans 1991]
- expression in COS-7 cells; Homo sapiens [Flanagan 2009]
- expression in Escherichia coli; Bacillus sp. (in: Bacteria), Candida albicans, Erwinia rhapontici, Caldanaerobacter subterraneus subsp. tengcongensis MB4, Saccharolobus solfataricus, Ferroplasma acidiphilum, Pyrobaculum arsenaticum [Nakao 1994, Frade-Perez 2010, Hall 2009, Zhou 2009, Haseltine 1999a, Schiraldi 2004, Haseltine 1999b, Ferrer 2005, Golyshina 2006, Jung 2016]
- expression in Escherichia coli BL21(DE3); Thermoplasma acidophilum [Seo 2011]
- expression in mammary gland of transgenic mice; Homo sapiens [Bijvoet 1998]
- expression in Pichia pastoris; Hordeum vulgare, Aspergillus niger [Muslin 2000, Chen 2010]
- expression of the thermostable, cytosolic enzyme in Escherichia coli strain BL21(DE3) using a microfiltration membrane bioreactor to improve the control of the concentration of key components in the growth of the cells, overview; Saccharolobus solfataricus [Schiraldi 2000]
- expression of wild-type and mutant enzymes in Escherichia coli strain JM109; Geobacillus stearothermophilus [Tsujimoto 2007]
- functional overexpression in Escherichia coli; Pyrococcus furiosus [Chang 2001]
- gene AciHBGase II, DNA and amino acid sequence determination and analysis, recombinant expression of the C-terminally His-tagged secretory enzyme in Pichia pastoris strain GS115; Apis cerana indica [Kaewmuangmoon 2013]
- gene Agl, sequence comparisons, recombinant expression of His-tagged wild-type and mutant enzymes in Pichia pastoris; Aspergillus niger [Ma 2017]
- gene agl97, expression of functional His-tagged full-length enzyme in Pichia pastoris, production by high cell-density fermentation; Hordeum vulgare [Naested 2006]
- gene aglA, expression analysis and mapping of transcription start sites, the gene is clustered in the genome and shows colinear orientation and a small intergenic space with gene manA encoding alpha-mannosidase, the genes are independently transcribed, both producing leaderless mRNA, phylogenetic tree, overexpression in Escherichia coli strain BL21, subcloning in Escherichia coli strain XL-1 Blue; Picrophilus torridus [Angelov 2006]
- gene aglA, overexpression of the extracellular enzyme in Emericella nidulans strain JCM10259; Aspergillus niger [Ogawa 2006]
- gene aglA, recombinant expression in Saccharomyces cerevisiae strain BY474, which lacks maltose, under control of a galactose-inducible promoter. Recombinant yeast cells expressing the aglA gene produce extracellular alpha-glucosidase activity about half of which appeared cell bound whereas the other half is released into the culture medium; Aspergillus niger [Casa-Villegas 2017]
- gene aglU, recombinant expression from plasmid pKANGL-GCW61 in Pichia pastoris strain GS115, cell surface display, recombinant expression in Escherichia coli TOP10 cells; Aspergillus niger [Zhao 2017]
- gene amy112, DNA and amino acid sequence determination and analysis, sequence comparisons and phylogenetic analysis, recombinant expression of His-tagged wild-type and mutant enzymes in Escherichia coli strain BL21(DE3), subcloning in Escherichia coli strain DH5alpha; Alkalihalophilus pseudofirmus [Wang 2017b]
- gene gluA, expression of His-tagged wild-type and mutant enzymes in Escherichia coli strain BL21(DE3); Caldanaerobacter subterraneus subsp. tengcongensis [Zhou 2010]
- gene MAL2, genomic library construction, DNA and amino acid sequence determination and analysis, overexpression in Escherichia coli as N- and C-terminally His-tagged protein, expression pattern analysis of the gene in potato plants by Northern blot analysis; Solanum tuberosum [Taylor 2001]
- gene malA, DNA and amino acid sequence analysis, phylogenetic tree, overexpression of wild-type and selenomethionine-labeled enzyme in Escherichia coli strain NF1830; Saccharolobus solfataricus [Ernst 2006]
- gene malA, library preparation, DNA and amino acid sequence determination and analysis, genetic structure and organization, sequences 3' to position -33, including a consensus archaeal TATA box, play an essential role in malA expression, detection of malA homologues, overview, phylogenetic analysis, expression of MalA in Escherichia coli revealing differences from the native enzyme in thermostability and electrophoretic behavior, overview; Saccharolobus solfataricus [Rolfsmeier 1998]
- gene malA, overexpression of wild-type and selenomethionine-labeled enzyme in Escherichia coli; Saccharolobus solfataricus [Ernst 2005]
- gene palH, palH is present in a cluster of nine genes whose products may facilitate the transport, and metabolism of palatinose in this plant pathogen, phylogenetic analysis, expression of soluble His-tagged wild-type and mutant PalHs in Escherichia coli; Erwinia rhapontici [Hall 2009]
- gene SsGA, DNA sequence determination and analysis, expression in Escherichia coli BL21(DE3), cytosolic recombinant enzyme; Saccharolobus solfataricus [Martino 2001]
- genes gluA and gluB, BAC library construction, DNA and amino acid sequence determination and analysis, expression analysis, expression of the isozymes in Escherichia coli strain XL 1-Blue cytosol; Cronobacter sakazakii [Lehner 2006]
- genotyping of wild-type and mutant enzymes, cDNA sequencing of the Mgam null mice; Mus musculus [Quezada-Calvillo 2007a]
- mutant enzyme D408G, expression in Escherichia coli BL21(DE3); Thermoplasma acidophilum [Hwang 2012]
- N- and C-terminal catalytic subunits, expression of His6-tagged N-terminal subunit ntMGAM in Drosophila S2 cells, expression of His6-tagged C-terminal subunits ctMGAMN2 and ctMGAMN20 in Spodoptera frugiperda Sf9 cells; Homo sapiens [Jones 2011]
- overexpression in Escherichia coli DH5 alpha; Escherichia coli [Paul 2008]
- overexpression of the N-terminal catalytic subunit in Drosophila melanogaster S2 cells and secretion of the recombinant protein from the cells; Homo sapiens [Sim 2008]
- overproduced in Escherichia coli; Bacillus subtilis [Schönert 1998]
- produced in CHO cells (CHO-GAA). rhGAA purified from the milk of transgenic Oryctolagus cuniculus; Homo sapiens [McVie-Wylie 2008]
- recombinant expression of N-terminally His-tagged N-terminal domain in Drosophila melanogaster S2 cells; Homo sapiens [Jones 2011]

Purification:
- 2 different protocols, 5-step procedure including ammonium sulfate precipitation and several chromatographic steps, 310fold; Pyrococcus furiosus [Chang 2001]
- 2 isozymes 1 and 2, isozyme 2 is purified 472fold; Trichomonas vaginalis [Ter Kuile 2000]
- 254fold; Purpureocillium lilacinum [Kobayashi 2003]
- 52fold to homogeneity by ammonium sulfate precipitation, dialysis, ion exchange and gel chromatography; Aspergillus nidulans [Kato 2002]
- 673fold by three chromatographical steps: ion exchange, gel filtration and adsorption chromatography; Entamoeba histolytica [Bravo-Torres 2003]
- 78fold to homogeneity; Thermus caldophilus [Nashiru 2001]
- about 44.7fold after heating treatment, His-tag column affinity chromatography and gel-filtration; Caldanaerobacter subterraneus subsp. tengcongensis MB4 [Zhou 2009]
- alpha-glucosidase AB and alpha-glucosidase C; Rattus norvegicus [Lavrenova 1994]
- alpha-glucosidase I and II; Glycine max, Oryza sativa, Saccharomyces logos [Yamasaki 1985b, Yamasaki 1980, Chiba 1973]
- alpha-glucosidase I, II and III; Aspergillus awamori, Oryza sativa, Allium fistulosum, Saccharomyces cerevisiae [Yamasaki 1977a, Yamasaki 1985a, Suzuki 1984, Matsusaka 1977]
- alpha-glucosidase I, II, and II; Drosophila melanogaster [Tanimura 1979]
- alpha-glucosidase Ia, Ib, IIa and IIb; Sus scrofa [Suzuki 1985a]
- anion exchange chormatography and gel filtration chromatography; Erwinia rhapontici [Hall 2009]
- anion exchange chromatography in DEAE Bio-Gel, Sephadex G-25 column; Candida albicans [Frade-Perez 2010]
- by salting-out chromatography and gel filtration; Apis cerana japonica [Wongchawalit 2006]
- DEAE-Fractogel ion-exchange chromatography and Sephacryl S-200 gel filtration; Aspergillus niveus [da Silva 2009]
- from culture supernatant, 33fold by ethanol precipitation and 4 chromatographic steps; Mortierella alliacea [Tanaka 2002]
- gel filtration and ion-exchange; Quesada gigas [Fonseca 2010]
- glucosidase I, II-1, and II-2; Vigna radiata [Yamasaki 1979]
- GSJ is purified to homogeneity, gel filtration; Geobacillus sp. HTA-462 [Shirai 2008]
- ion exchange chromatography; Rhodnius prolixus [Mury 2009]
- maltase and alpha-glucosidase are separated; Bacillus amyloliquefaciens [Fogarty 1985]
- mutant enzyme D408G; Thermoplasma acidophilum [Hwang 2012]
- native alpha-glucosidase I by ammonium sulfate fractionation, ion exchange and hydrophobic interaction chromatography, and gel filtration; Apis cerana japonica [Wongchawalit 2006]
- native enzyme 13.4fold by ammonium sulfate fractination, anion exchange chromatography, and gel filtration; Apis florea [Chanchao 2007]
- native enzyme 172fold by ultrafiltration, ammonium sulfate fractionation, anion exchange chromatograpyh, and two different steps of gel filtration; Thermoascus aurantiacus [Carvalho 2010]
- native enzyme 25.4fold to homogeneity by ultrafiltration, chromatofocusing, and gel filtration; Geobacillus thermodenitrificans [Ezeji 2006]
- native enzyme 25fold by anion exchange and hydrophobic interaction chromatography, ammonium sulfate fractionation, again ion exchange chromatography, and ultrafiltration; Aplysia fasciata [Andreotti 2006]
- native enzyme 64fold by anion exchange chromatography and two steps of hydrophobic interaction chromatography, to homogeneity; Thermochaetoides thermophila [Giannesi 2006]
- native enzyme and recombinant secreted extracellular enzyme from Emericella nidulans strain JCM10259 by ammonium sulfate fractionation, anion exchange chromatography, and gel filtration to homogeneity; Aspergillus niger [Ogawa 2006]
- native enzyme from culture supernatant by ethanol precipitation, anion exchange chromatography, and gel filtration; Schizosaccharomyces pombe [Okuyama 2005]
- native enzyme from germinating millet seeds to homogeneity by ammonium sulfate fractionation, cation exchange chromatography, gel filtration, hydrophobic interaction chromatography and preparative isoelectric focusing; Panicum miliaceum [Yamasaki 2005]
- native extracellular enzyme 45.5fold from strain ATCC MYA-131 by ultrafiltration, and ion exchange chromatography; Phaffia rhodozyma [Marin 2006]
- native extracellular enzyme by ultrafiltration and anion exchange chromatography; Cyberlindnera fabianii [Kato 2011]
- native isozymes from small intestine by anion exchange chromatography and gel filtration, isozyme MG4 9fold, isozyme MG6 24fold; Camelus dromedarius [Mohamed 2007]
- Ni-NTA column chromatography; Bifidobacterium longum subsp. Longum, Haloquadratum walsbyi [Kim 2017, Cuebas-Irizarry 2017]
- only a single form of enzyme; Saccharomyces pastorianus [Needleman 1978]
- partial; Escherichia coli, Thermoanaerobacter thermohydrosulfuricus, Bacteroides thetaiotaomicron [Olusanya 1986, Saha 1991, Smith 1991]

References:
[Yamasaki 1977a] Yamasaki, Y.; Suzuki, Y.; Ozawa, J. Three forms of alpha-glucosidase and a glucoamylase from Aspergillus awamori (1977), Agric. Biol. Chem., 41, 2149-2161.
[Schönert 1998] Schönert, S.; Buder, T.; Dahl, M.K. Identification and enzymatic characterization of the maltose-inducible alpha-glucosidase MalL (sucrase-isomaltase-maltase) of Bacillus subtilis (1998), J. Bacteriol., 180, 2574-2578.
[Olusanya 1986] Olusanya, O.; Olutiola, P.O. Characterization of maltase from enteropathogenic Escherichia coli (1986), FEMS Microbiol. Lett., 36, 239-244.
[Fogarty 1985] Fogarty, W.M.; Kelly, C.T.; Kadam, S.K. Separation and characterization of an alpha-glucosidase and maltase from Bacillus amyloliquefaciens (1985), Can. J. Microbiol., 31, 670-674.
[Yamasaki 1985a] Yamasaki, Y.; Konno, H. Three forms of alpha-glucosidase from suspension-cultured rice cells (1985), Agric. Biol. Chem., 49, 3383-3390.
[Suzuki 1985a] Suzuki, Y.; Uchida, K. Multiple forms of alpha-glucosidase from pig duodenum (1985), Agric. Biol. Chem., 49, 1573-1581.
[Yamasaki 1985b] Yamasaki, Y.; Konno, H. Two forms of alpha-glucosidase from soybean callus (1985), Agric. Biol. Chem., 49, 849-850.
[Suzuki 1984] Suzuki, Y.; Uchida, K. Three forms of alpha-glucosidase from welsh onion (Allium fistulosum L.) (1984), Agric. Biol. Chem., 48, 1343-1345.
[Yamasaki 1980] Yamasaki, Y.; Suzuki, Y. Two forms of alpha-glucosidase from rice seeds at the milky stage (1980), Agric. Biol. Chem., 44, 707-715.
[Yamasaki 1979] Yamasaki, Y.; Suzuki, Y. Purification and properties of three forms of alpha-glucosidase from germinated green gram (Phaseolus vidissimus Ten.) (1979), Agric. Biol. Chem., 43, 481-489.
[Tanimura 1979] Tanimura, T.; Kitamura, K.; Fukuda, T.; Kikuchi, T. Purification and partial characterization of three forms of alpha-glucosidase from the fruit fly Drosophila melanogaster (1979), J. Biochem., 85, 123-130.
[Needleman 1978] Needleman, R.B.; Federoff, H.J.; Eccleshall, T.R.; Buchferer, B.; Marmur, J. Purification and characterization of an alpha-glucosidase from Saccharomyces carlsbergensis (1978), Biochemistry, 17, 4657-4661.
[Matsusaka 1977] Matsusaka, K.; Chiba, S.; Shimomura, T. Purification and substrate specificity of brewer's yeast alpha-glucosidase (1977), Agric. Biol. Chem., 41, 1917-1923.
[Chiba 1973] Chiba, S.; Saeki, T.; Shimomura, T. Purification and some properties of Saccharomyces logos alpha-glucosidase (1973), Agric. Biol. Chem., 37, 1823-1829.
[Lavrenova 1994] Lavrenova, T.P.; Presnova, V.N. Rat liver neutral alpha-glucosidase: isolation and characterization (1994), Biochem. Mol. Biol. Int., 32, 671-679.
[Fuller 1995] Fuller, M.; van der Ploeg, A.; Reuser, A.J.J.; Anson, D.S.; Hopwood, J.J. Isolation and characterisation of a recombinant, precursor form of lysosomal acid alpha-glucosidase (1995), Eur. J. Biochem., 234, 903-909.
[Hermans 1991] Hermans, M.M.P.; Kroos, M.A.; van Beeumen, J.; Oostra, B.A.; Reuser, A.J.J. Human lysosomal alpha-glucosidase. Characterization of the catalytic site (1991), J. Biol. Chem., 266, 13507-13512.
[Rolfsmeier 1995] Rolfsmeier, M.; Blum, P. Purification and characterization of a maltase from the extremely thermophilic crenarchaeote Sulfolobus solfataricus (1995), J. Bacteriol., 177, 482-485.
[Bijvoet 1998] Bijvoet, A.G.A.; Kroos, M.A.; Pieper, F.R.; van der Vliet, M.; de Boer, H.; van der Ploeg, A.T.; Verbeet, M.P.; Reuser, A.J.J. Recombinant human acid alpha-glucosidase: high level production in mouse milk, biochemical characteristics, correction of enzyme deficiency in GSDII KO mice (1998), Hum. Mol. Genet., 7, 1815-1824.
[Muslin 2000] Muslin, E.H.; Kanikula, A.M.; Clark, S.E.; Henson, C.A. Overexpression, purification, and characterization of a barley alpha-glucosidase secreted by Pichia pastoris (2000), Protein Expr. Purif., 18, 20-26.
[Nakao 1994] Nakao, M.; Nakayama, T.; Harada, M.; Kakudo, A.; Ikemoto, H.; Kobayashi, S.; Shibano, Y. Purification and characterization of a Bacillus sp. SAM1606 thermostable alpha-glucosidase with transglucosylation activity (1994), Appl. Microbiol. Biotechnol., 41, 337-343.
[Saha 1991] Saha, B.C.; Zeikus, J.G. Characterization of thermostable alpha-glucosidase from Clostridium thermosulfuricum 39E (1991), Appl. Microbiol. Biotechnol., 35, 568-571.
[Smith 1991] Smith, K.A.; Salyers, A.A. Characterization of a neopullulanase and an alpha-glucosidase from Bacteroides thetaiotaomicron 95-1 (1991), J. Bacteriol., 173, 2962-2968.
[Shirai 2003] Shirai, T.; Hung, V.S.; Akita, M.; Hatada, Y.; Ito, S.; Horikoshi, K. Crystallization and preliminary X-ray study of alpha-glucosidase from Geobacillus sp strain HTA-462, one of the deepest sea bacteria (2003), Acta Crystallogr. Sect. D, 59, 1278-1279.
[Bravo-Torres 2003] Bravo-Torres, J.C.; Calvo-Mendez, C.; Flores-Carreon, A.; Lopez-Romero, E. Purification and biochemical characterization of a soluble alpha-glucosidase from the parasite Entamoeba histolytica (2003), Antonie van Leeuwenhoek, 84, 169-178.
[Kato 2002] Kato, N.; Suyama, S.; Shirokane, M.; Kato, M.; Kobayashi, T.; Tsukagoshi, N. Novel alpha-glucosidase from Aspergillus nidulans with strong transglycosylation activity (2002), Appl. Environ. Microbiol., 68, 1250-1256.
[Kashiwabara 2000] Kashiwabara, S.I.; Azuma, S.; Tsuduki, M.; Suzuki, Y. The primary structure of the subunit in Bacillus thermoamyloliquefaciens KP1071 molecular weight 540,000 homohexameric alpha-glucosidase II belonging to the glycosyl hydrolase family 31 (2000), Biosci. Biotechnol. Biochem., 64, 1379-1393.
[Tanaka 2002] Tanaka, Y.; Aki, T.; Hidaka, Y.; Furuya, Y.; Kawamoto, S.; Shigeta, S.; Ono, K.; Suzuki, O. Purification and characterization of a novel fungal alpha-glucosidase from Mortierella alliacea with high starch-hydrolytic activity (2002), Biosci. Biotechnol. Biochem., 66, 2415-2423.
[Kobayashi 2003] Kobayashi, I.; Tokuda, M.; Hashimoto, H.; Konda, T.; Nakano, H.; Kitahata, S. Purification and characterization of a new type of alpha-glucosidase from Paecilomyces lilacinus that has transglucosylation activity to produce alpha-1,3- and alpha-1,2-linked oligosaccharides (2003), Biosci. Biotechnol. Biochem., 67, 29-35.
[Raasch 2000] Raasch, C.; Streit, W.; Schanzer, J.; Bibel, M.; Gosslar, U.; Liebl, W. Thermotoga maritima AglA, an extremely thermostable NAD+-, Mn2+-, and thiol-dependent alpha-glucosidase (2000), Extremophiles, 4, 189-200.
[Nashiru 2001] Nashiru, O.; Koh, S.; Lee, S.Y.; Lee, D.S. Novel alpha-glucosidase from extreme thermophile Thermus caldophilus GK24 (2001), J. Biochem. Mol. Biol., 34, 347-354.
[Ter Kuile 2000] Ter Kuile, B.H.; Hrdy, I.; Sanchez, L.B.; Muller, M. Purification and specificity of two alpha-glucosidase isoforms of the parasitic protist Trichomonas vaginalis (2000), J. Eukaryot. Microbiol., 47, 440-442.
[Martino 2001] Martino, A.; Schiraldi, C.; Fusco, S.; Di Lernia, I.; Costabile, T.; Pellicano, T.; Marotta, M.; Generoso, M.; van der Oost, J.; Sensen, C.W.; Charlebois, R.L.; Moracci, M.; Rossi, M.; De Rosa, M. Properties of the recombinant alpha-glucosidase from Sulfolobus solfataricus in relation to starch processing (2001), J. Mol. Catal. B, 11, 787-794.
[Chang 2001] Chang, S.T.; Parker, K.N.; Bauer, M.W.; Kelly, R.M. alpha-Glucosidase from Pyrococcus furiosus (2001), Methods Enzymol., 330, 260-269.
[Taylor 2001] Taylor, M.A.; Ross, H.A.; McRae, D.; Wright, F.; Viola, R.; Davies, H.V. Copy-DNA cloning and characterisation of a potato alpha-glucosidase: expression in Escherichia coli and effects of down-regulation in transgenic potato (2001), Planta, 213, 258-264.
[Okuyama 2005] Okuyama, M.; Tanimoto, Y.; Ito, T.; Anzai, A.; Mori, H.; Kimura, A.; Matsui, H.; Chiba, S. Purification and characterization of the hyper-glycosylated extracellular alpha-glucosidase from Schizosaccharomyces pombe (2005), Enzyme Microb. Technol., 37, 472-480.
[Ernst 2005] Ernst, H.A.; Willemoes, M.; Lo Leggio, L.; Leonard, G.; Blum, P.; Larsen, S. Characterization of different crystal forms of the alpha-glucosidase MalA from Sulfolobus solfataricus (2005), Acta Crystallogr. Sect. F, 61, 1039-1042.
[Yamamoto 2004] Yamamoto, K.; Nakayama, A.; Yamamoto, Y.; Tabata, S. Val216 decides the substrate specificity of alpha-glucosidase in Saccharomyces cerevisiae (2004), Eur. J. Biochem., 271, 3414-3420.
[Ogawa 2006] Ogawa, M.; Nishio, T.; Minoura, K.; Uozumi, T.; Wada, M.; Hashimoto, N.; Kawachi, R.; Oku, T. Recombinant alpha-glucosidase from Aspergillus niger. Overexpression by Emericella nidulans, purification and characterization (2006), J. Appl. Glycosci., 53, 13-16.
[Andreotti 2006] Andreotti, G.; Giordano, A.; Tramice, A.; Mollo, E.; Trincone, A. Hydrolyses and transglycosylations performed by purified alpha-D-glucosidase of the marine mollusc Aplysia fasciata (2006), J. Biotechnol., 122, 274-284.
[Ezeji 2006] Ezeji, T.C.; Bahl, H. Purification, characterization, and synergistic action of phytate-resistant alpha-amylase and alpha-glucosidase from Geobacillus thermodenitrificans HRO10 (2006), J. Biotechnol., 125, 27-38.
[Ernst 2006] Ernst, H.A.; Lo Leggio, L.; Willemoes, M.; Leonard, G.; Blum, P.; Larsen, S. Structure of the Sulfolobus solfataricus alpha-glucosidase: implications for domain conservation and substrate recognition in GH31 (2006), J. Mol. Biol., 358, 1106-1124.
[Yamasaki 2005] Yamasaki, Y.; Fujimoto, M.; Kariya, J.; Konno, H. Purification and characterization of an alpha-glucosidase from germinating millet seeds (2005), Phytochemistry, 66, 851-857.
[Naested 2006] Naested, H.; Kramhoft, B.; Lok, F.; Bojsen, K.; Yu, S.; Svensson, B. Production of enzymatically active recombinant full-length barley high pI alpha-glucosidase of glycoside family 31 by high cell-density fermentation of Pichia pastoris and affinity purification (2006), Protein Expr. Purif., 46, 56-63.
[Marin 2006] Marin, D.; Linde, D.; Lobato, M.F. Purification and biochemical characterization of an alpha-glucosidase from Xanthophyllomyces dendrorhous (2006), Yeast, 23, 117-125.
[Giuliano 2004] Giuliano, M.; Schiraldi, C.; Marotta, M.R.; Hugenholtz, J.; De Rosa, M. Expression of Sulfolobus solfataricus alpha-glucosidase in Lactococcus lactis (2004), Appl. Microbiol. Biotechnol., 64, 829-832.
[Wongchawalit 2006] Wongchawalit, J.; Yamamoto, T.; Nakai, H.; Kim, Y.M.; Sato, N.; Nishimoto, M.; Okuyama, M.; Mori, H.; Saji, O.; Chanchao, C.; Wongsiri, S.; Surarit, R.; Svasti, J.; Chiba, S.; Kimura, A. Purification and characterization of alpha-glucosidase I from Japanese honeybee (Apis cerana japonica) and molecular cloning of its cDNA (2006), Biosci. Biotechnol. Biochem., 70, 2889-2898.
[Schiraldi 2000] Schiraldi, C.; Martino, A.; Acone, M.; Di Lernia, I.; Di Lazzaro, A.; Marulli, F.; Generoso, M.; Carteni, M.; De Rosa, M. Effective production of a thermostable alpha-glucosidase from Sulfolobus solfataricus in Escherichia coli exploiting a microfiltration bioreactor (2000), Biotechnol. Bioeng., 70, 670-676.
[Mohamed 2007] Mohamed, S.A.; Fahmy, A.S.; Salah, H.A. Disaccharidase activities in camel small intestine: Biochemical investigations of maltase-glucoamylase activity (2007), Comp. Biochem. Physiol. B, 146B, 124-130.
[Chanchao 2007] Chanchao, C.; Padoongsupalai, R.; Sangvanich, P. Expression and characterization of alpha-glucosidase III in the dwarf honeybee, Apis florea (Hymenoptera: Apoidea: Apidae) (2007), Insect Sci., 14, 283-293.
[Rolfsmeier 1998] Rolfsmeier, M.; Haseltine, C.; Bini, E.; Clark, A.; Blum, P. Molecular characterization of the alpha-glucosidase gene (malA) from the hyperthermophilic archaeon Sulfolobus solfataricus (1998), J. Bacteriol., 180, 1287-1295.
[Angelov 2006] Angelov, A.; Putyrski, M.; Liebl, W. Molecular and biochemical characterization of alpha-glucosidase and alpha-mannosidase and their clustered genes from the thermoacidophilic archaeon Picrophilus torridus (2006), J. Bacteriol., 188, 7123-7131.
[Tsujimoto 2007] Tsujimoto, Y.; Tanaka, H.; Takemura, R.; Yokogawa, T.; Shimonaka, A.; Matsui, H.; Kashiwabara, S.; Watanabe, K.; Suzuki, Y. Molecular determinants of substrate recognition in thermostable alpha-glucosidases belonging to glycoside hydrolase family 13 (2007), J. Biochem., 142, 87-93.
[Sim 2008] Sim, L.; Quezada-Calvillo, R.; Sterchi, E.E.; Nichols, B.L.; Rose, D.R. Human intestinal maltase-glucoamylase: crystal structure of the N-terminal catalytic subunit and basis of inhibition and substrate specificity (2008), J. Mol. Biol., 375, 782-792.
[Quezada-Calvillo 2007a] Quezada-Calvillo, R.; Robayo-Torres, C.C.; Opekun, A.R.; Sen, P.; Ao, Z.; Hamaker, B.R.; Quaroni, A.; Brayer, G.D.; Wattler, S.; Nehls, M.C.; Sterchi, E.E.; Nichols, B.L. Contribution of mucosal maltase-glucoamylase activities to mouse small intestinal starch alpha-glucogenesis (2007), J. Nutr., 137, 1725-1733.
[Giannesi 2006] Giannesi, G.C.; Polizeli, M.de L.; Terenzi, H.F.; Jorge, J.A. A novel alpha-glucosidase from Chaetomium thermophilum var. coprophilum that converts maltose into trehalose: Purification and partial characterisation of the enzyme (2006), Process Biochem., 41, 1729-1735.
[Lehner 2006] Lehner, A.; Riedel, K.; Rattei, T.; Ruepp, A.; Frishman, D.; Breeuwer, P.; Diep, B.; Eberl, L.; Stephan, R. Molecular characterization of the alpha-glucosidase activity in Enterobacter sakazakii reveals the presence of a putative gene cluster for palatinose metabolism (2006), Syst. Appl. Microbiol., 29, 609-625.
[Alarico 2008] Alarico, S.; da Costa, M.S.; Empadinhas, N. Molecular and physiological role of the trehalose-hydrolyzing alpha-glucosidase from Thermus thermophilus HB27 (2008), J. Bacteriol., 190, 2298-2305.
[McVie-Wylie 2008] McVie-Wylie, A.J.; Lee, K.L.; Qiu, H.; Jin, X.; Do, H.; Gotschall, R.; Thurberg, B.L.; Rogers, C.; Raben, N.; OCallaghan, M.; Canfield, W.; Andrews, L.; McPherson, J.M.; Mattaliano, R.J. Biochemical and pharmacological characterization of different recombinant acid alpha-glucosidase preparations evaluated for the treatment of Pompe disease (2008), Mol. Genet. Metab., 94, 448-455.
[Shirai 2008] Shirai, T.; Hung, V.S.; Morinaka, K.; Kobayashi, T.; Ito, S. Crystal structure of GH13 alpha-glucosidase GSJ from one of the deepest sea bacteria (2008), Proteins, 73, 126-133.
[Paul 2008] Paul, S.; Chaudhuri, T. K. Chaperone mediated solubilization of 69-kDa recombinant maltodextrin glucosidase in Escherichia coli (2008), J. Appl. Microbiol., 104, 35-41.
[Frade-Perez 2010] Frade-Perez, M.D.; Hernandez-Cervantes, A.; Flores-Carreon, A.; Mora-Montes, H.M. Biochemical characterization of Candida albicans alpha-glucosidase I heterologously expressed in Escherichia coli (2010), Antonie van Leeuwenhoek, 98, 291-298.
[Hall 2009] Hall, B.G.; Pikis, A.; Thompson, J. Evolution and biochemistry of family 4 glycosidases: implications for assigning enzyme function in sequence annotations (2009), Mol. Biol. Evol., 26, 2487-2497.
[da Silva 2009] da Silva, T.M.; Michelin, M.; Damasio, A.R.; Maller, A.; Almeida, F.B.; Ruller, R.; Ward, R.J.; Rosa, J.C.; Jorge, J.A.; Terenzi, H.F.; Polizeli, M.d.e..L. Purification and biochemical characterization of a novel alpha-glucosidase from Aspergillus niveus (2009), Antonie van Leeuwenhoek, 96, 569-578.
[Fonseca 2010] Fonseca, F.V.; Silva, J.R.; Samuels, R.I.; DaMatta, R.A.; Terra, W.R.; Silva, C.P. Purification and partial characterization of a midgut membrane-bound alpha-glucosidase from Quesada gigas (Hemiptera: Cicadidae) (2010), Comp. Biochem. Physiol. B, 155, 20-25.
[Flanagan 2009] Flanagan, J.J.; Rossi, B.; Tang, K.; Wu, X.; Mascioli, K.; Donaudy, F.; Tuzzi, M.R.; Fontana, F.; Cubellis, M.V.; Porto, C.; Benjamin, E.; Lockhart, D.J.; Valenzano, K.J.; Andria, G.; Parenti, G.; Do, H.V. The pharmacological chaperone 1-deoxynojirimycin increases the activity and lysosomal trafficking of multiple mutant forms of acid alpha-glucosidase (2009), Hum. Mutat., 30, 1683-1692.
[Chen 2010] Chen, D.L.; Tong, X.; Chen, S.W.; Chen, S.; Wu, D.; Fang, S.G.; Wu, J.; Chen, J. Heterologous expression and biochemical characterization of alpha-glucosidase from Aspergillus niger by Pichia pastroris (2010), J. Agric. Food Chem., 58, 4819-4824.
[Zhou 2009] Zhou, C.; Xue, Y.; Zhang, Y.; Zeng, Y.; Ma, Y. Recombinant expression and characterization of Thermoanaerobacter tengcongensis thermostable alpha-glucosidase with regioselectivity for high yield isomaltooligosaccharides synthesis (2009), J. Microbiol. Biotechnol., 19, 1547-1556.
[Mury 2009] Mury, F.B.; da Silva, J.R.; Ferreira, L.S.; dos Santos Ferreira, B.; de Souza-Filho, G.A.; de Souza-Neto, J.A.; Ribolla, P.E.; Silva, C.P.; do Nascimento, V.V.; Machado, O.L.; Berbert-Molina, M.A.; Dansa-Petretski, M. Alpha-glucosidase promotes hemozoin formation in a blood-sucking bug: an evolutionary history (2009), PLoS ONE, 4, e6966.
[Jones 2011] Jones, K.; Sim, L.; Mohan, S.; Kumarasamy, J.; Liu, H.; Avery, S.; Naim, H.Y.; Quezada-Calvillo, R.; Nichols, B.L.; Pinto, B.M.; Rose, D.R. Mapping the intestinal alpha-glucogenic enzyme specificities of starch digesting maltase-glucoamylase and sucrase-isomaltase (2011), Bioorg. Med. Chem., 19, 3929-3934.
[Kato 2011] Kato, M.; Kitajima, T.; Iefuji, H. Isolation and characterization of glucoamylase from a wastewater treatment yeast Hansenula fabianii J640, and construction of expression vector (2011), Appl. Microbiol. Biotechnol., 90, 981-987.
[Zhou 2010] Zhou, C.; Xue, Y.; Ma, Y. Enhancing the thermostability of alpha-glucosidase from Thermoanaerobacter tengcongensis MB4 by single proline substitution (2010), J. Biosci. Bioeng., 110, 12-17.
[Carvalho 2010] Carvalho, A.F.; Boscolo, M.; da Silva, R.; Ferreira, H.; Gomes, E. Purification and characterization of the alpha-glucosidase produced by thermophilic fungus Thermoascus aurantiacus CBMAI 756 (2010), J. Microbiol., 48, 452-459.
[Haseltine 1999a] Haseltine, C.; Montalvo-Rodriguez, R.; Carl, A.; Bini, E.; Blum, P. Extragenic pleiotropic mutations that repress glycosyl hydrolase expression in the hyperthermophilic archaeon Sulfolobus solfataricus (1999), Genetics, 152, 1353-1361.
[Park 2013] Park, J.E.; Park, S.H.; Woo, J.Y.; Hwang, H.S.; Cha, J.; Lee, H. Enzymatic properties of a thermostable alpha-glucosidase from acidothermophilic crenarchaeon Sulfolobus tokodaii strain 7 (2013), J. Microbiol. Biotechnol., 23, 56-63.
[Schiraldi 2004] Schiraldi, C.; Martino, A.; Costabile, T.; Generoso, M.; Marotta, M.; De Rosa, M. Glucose production from maltodextrins employing a thermophilic immobilized cell biocatalyst in a packed-bed reactor (2004), Enzyme Microb. Technol., 34, 415-421.
[Haseltine 1999b] Haseltine, C.; Montalvo-Rodriguez, R.; Bini, E.; Carl, A.; Blum, P. Coordinate transcriptional control in the hyperthermophilic archaeon Sulfolobus solfataricus (1999), J. Bacteriol., 181, 3920-3927.
[Choi 2013] Choi, K.H.; Hwang, S.; Cha, J. Identification and characterization of MalA in the maltose/maltodextrin operon of Sulfolobus acidocaldarius DSM639 (2013), J. Bacteriol., 195, 1789-1799.
[Ferrer 2005] Ferrer, M.; Golyshina, O.V.; Plou, F.J.; Timmis, K.N.; Golyshin, P.N. A novel alpha-glucosidase from the acidophilic archaeon Ferroplasma acidiphilum strain Y with high transglycosylation activity and an unusual catalytic nucleophile (2005), Biochem. J., 391, 269-276.
[Golyshina 2006] Golyshina, O.V.; Golyshin, P.N.; Timmis, K.N.; Ferrer, M. The 'pH optimum anomaly' of intracellular enzymes of Ferroplasma acidiphilum (2006), Environ. Microbiol., 8, 416-425.
[Kaewmuangmoon 2013] Kaewmuangmoon, J.; Kilaso, M.; Leartsakulpanich, U.; Kimura, K.; Kimura, A.; Chanchao, C. Expression of a secretory alpha-glucosidase II from Apis cerana indica in Pichia pastoris and its characterization (2013), BMC Biotechnol., 13, 16.
[De Oliveira 2016] De Oliveira, A.; Silvestre, M.; Garcia, N.; Alves-Prado, H.; Rodrigues, A.; Paz, M.; Fonseca, G.; Leite, R. Production and catalytic properties of amylases from Lichtheimia ramosa and Thermoascus aurantiacus by solid-state fermentation (2016), ScientificWorldJournal, 2016, 7323875 .
[Seo 2011] Seo, S.; Choi, K.; Hwang, S.; Kim, J.; Park, C.; Rho, J.; Cha, J. Characterization of the catalytic and kinetic properties of a thermostable Thermoplasma acidophilum alpha-glucosidase and its transglucosylation reaction with arbutin (2011), J. Mol. Catal. B, 72, 305-312 .
[Hwang 2012] Hwang, S.; Seo, S.; Park, I.; Choi, K.; Kim, D.; Cha, J. Improvement of transglycosylation efficiency using a glycosynthase mutant derived from Thermoplasma acidophilum alpha-glucosidase (2012), Korean J. Microbiol. Biotechnol., 40, 104-110 .
[Casa-Villegas 2017] Casa-Villegas, M.; Marin-Navarro, J.; Polaina, J. Synthesis of isomaltooligosaccharides by Saccharomyces cerevisiae cells expressing Aspergillus niger alpha-glucosidase (2017), ACS omega, 2, 8062-8068 .
[Ma 2017] Ma, M.; Okuyama, M.; Sato, M.; Tagami, T.; Klahan, P.; Kumagai, Y.; Mori, H.; Kimura, A. Effects of mutation of Asn694 in Aspergillus niger alpha-glucosidase on hydrolysis and transglucosylation (2017), Appl. Microbiol. Biotechnol., 101, 6399-6408 .
[Jung 2016] Jung, J.H.; Seo, D.H.; Holden, J.F.; Kim, H.S.; Baik, M.Y.; Park, C.S. Broad substrate specificity of a hyperthermophilic alpha-glucosidase from Pyrobaculum arsenaticum (2016), Food Sci. Biotechnol., 25, 1665-1669 .
[Wang 2017b] Wang, S.; Wang, Q.; Zhou, Y.; Lu, Z.; Zhang, G.; Ma, Y. A new GH13 alpha-glucosidase from alkaliphilic Bacillus pseudofirmus 703 with both exo-alpha-1, 4-glucosidase and oligo-1, 6-glucosidase activities toward amylopectin (2017), Int. J. Biol. Macromol., 101, 973-982 .
[Kim 2017] Kim, N.R.; Jeong, D.W.; Ko, D.S.; Shim, J.H. Characterization of novel thermophilic alpha-glucosidase from Bifidobacterium longum (2017), Int. J. Biol. Macromol., 99, 594-599 .
[Zhao 2017] Zhao, N.; Xu, Y.; Wang, K.; Zheng, S. Synthesis of isomalto-oligosaccharides by Pichia pastoris displaying the Aspergillus niger alpha-glucosidase (2017), J. Agric. Food Chem., 65, 9468-9474 .
[Schneider 2016] Schneider, J.L.; Balu-Iyer, S.V. Phosphatidylserine converts immunogenic recombinant human acid alpha-glucosidase to a tolerogenic form in a mouse model of Pompe disease (2016), J. Pharm. Sci., 105, 3097-3104 .
[Cuebas-Irizarry 2017] Cuebas-Irizarry, M.F.; Irizarry-Caro, R.A.; Lopez-Morales, C.; Badillo-Rivera, K.M.; Rodriguez-Minguela, C.M.; Montalvo-Rodriguez, R. Cloning and molecular characterization of an alpha-glucosidase (MalH) from the halophilic archaeon Haloquadratum walsbyi (2017), Life, 7, E46 .